malate-oxaloacetate shuttle II

Organism: Arabidopsis thaliana
Source: AraCyc 15.0

Identifier: PWY-7048
Synonyms: malate valve
Pathway class: Malate-oxaloacetate Shuttle
Evidence: experimental
References: PMID 9774405, 8476924

Summary:
So far malate-oxaloacetate (MAL-OAA) shuttle has been reported to operate between mitochondria and cytosol (See pathway malate-oxaloacetate shuttle I), as well as between plastid and cytosol (this pathway). 

This plastidic MAL-OAA shuttle transfers and balances reducing equivalents in the form of malate, between the chloroplast and the cytosol. It removes excess reducing power NADPH from the chloroplast, i.e. NADPH generated by the photosynthetic electron transfer. In this way the electron acceptor NADP+ is regenerated, so that electron transfer and its coupled ATP synthesis can continue.

The plastidic MAL-OAA shuttle not only operates in the light, it also operates in the dark, i.e. in chromoplasts and dark-grown chloroplasts. The difference from the light pathway is that in the dark, NADH (as well as ATP) is generated by the glycolic route (glycolysis I), and as such a NADH-MDH is involved in removing NADH (instead of NADPH) from the chloroplast [PMID 15032873]. 

In the MAL-OAA shuttle, malate can be regarded as an indirect hydrogen carrier.

Reactions in order:
1. oxaloacetate [in] => oxaloacetate [out] (TRANS-RXN-226; location: chloroplast stroma to cytosol)
   enzyme: oxaloacetate-malate antiporter, gene not recorded; located in chloroplast membrane; evidence: experimental, PMID 11945379. Note: The dicarboxylate exchange carrier was shown to exchange dicarboxylates between the cytosol and the chloroplast. It was shown that releasing of preloaded radiolabeled malate from the chloroplast was coupled with importing of OAA or other dicarboxylates but not phosphate compounds [PMID 11945379].
   enzyme: oxaloacetate transporter, gene not recorded; Km oxaloacetate 8 µM; located in chloroplast membrane; evidence: experimental. Note: A high affinity carrier for transporting OAA from the cytosol into the chloroplast was reported in spinach. The Km for OAA was 8 uM. Counter exchange was not examined in this study. Nonetheless, the kinetics of this OAA transporter indicated that it is different from the spinach dicarboxylate exchange carrier previously identified [PMID 11945379].
   follows step 4
2. H+ + NADPH + oxaloacetate => NADP+ + (S)-malate (EC 1.1.1.82; MALATE-DEHYDROGENASE-NADP+-RXN)
   enzyme: malate dehydrogenase (NADP), gene not recorded; Km NADPH 23 µM, oxaloacetate 25 µM; evidence: experimental, PMID 8476924. Note: A chloroplatic NADP-MDH from spinach has been characterized. The enzyme is redox-regulated [PMID 3948869]. Interestingly, its N-terminal truncated form had a shifted pH optimum, from 8.0 to 7.0, a 2-fold increase of Vmax, and a loss of OAA inhibition [PMID 8476924].  NADP-MDH in chloroplasts is redox- and light-activated [PMID 15032873].
   enzyme: NADP malate dehydrogenase, encoded by mdh6; evidence: experimental, PMID 3341761. Note: The enzyme catalyzing the NADP dependent conversion of malate to oxalacetate, i.e. NADP-malate dehydrogenase (NADP-MDH) has been purified from Zea mays leaves and characterized [PMID 3341761].
3. (S)-malate [in] => (S)-malate [out] (TRANS-RXN-225; location: cytosol to chloroplast stroma)
   enzyme: malate-oxaloacetate antiporter, gene not recorded; located in chloroplast membrane; evidence: experimental, PMID 11945379
   follows step 4
4. (S)-malate + NAD+ <=> H+ + oxaloacetate + NADH (EC 1.1.1.37; MALATE-DEH-RXN)
   enzyme: malate dehydrogenase, encoded by PMDH2 (AT5G09660.4), PMDH1 (AT2G22780.1); located in peroxisome; evidence: computational
   enzyme: malate dehydrogenase, encoded by c-NAD-MDH1 (AT1G04410.1), c-NAD-MDH3 (AT5G56720.1), c-NAD-MDH2 (AT5G43330.1), AT3G53910.1; evidence: computational
   enzyme: malate dehydrogenase, encoded by PMDH1 (AT2G22780.1); located in peroxisome; evidence: computational, experimental, PMID 17376163
   enzyme: malate dehydrogenase (NAD), gene not recorded; evidence: experimental, PMID 9774405. Note: A NAD-MDH activity was detected in chloroplasts purified from either spinach or Arabidopsis [PMID 9774405]. The enzyme activity was not regulated by redox, i.e. incubation with dithiothreitol.
   enzyme: malate dehydrogenase (NAD), encoded by pNAD-MDH (AT3G47520.1); located in chloroplast; evidence: experimental, PMID 9774405. Note: A NAD-MDH activity was detected in chloroplasts purified from either spinach or Arabidopsis [PMID 9774405]. The enzyme activity was not regulated by redox, i.e. incubation with dithiothreitol. A cDNA clone of the Arabidopsis enzyme was isolated.
   enzyme: malate dehydrogenase, encoded by mMDH1 (AT1G53240.1), mMDH2 (AT3G15020.1); located in mitochondrion; evidence: computational
   enzyme: malate dehydrogenase, encoded by mMDH1 (AT1G53240.1); located in mitochondrion; evidence: experimental, PMID 9774405, 20876337
   enzyme: malate dehydrogenase, encoded by cyMDH; Km oxaloacetate 3230 µM, NADH 390 µM; kcat oxaloacetate 2027 /s; evidence: experimental, PMID 15388227. Note: A cDNA of a wheat cytosolic malate dehydrogenase was isolated and expressed in E.coli. The recombinant enzyme was then purified and characterized. The calculated Kcat/Km indicated that the forward reaction (malate oxidation, OAA synthesis) in the cytosol is very low, about 28-fold lower than the reverse reaction (OAA reduction, malate synthesis) [PMID 15388227].  The enzyme activity was NAD+/NADH-specific. No detected activity was observed when either NADP+ or NADPH was added [PMID 15388227].
   enzyme: AT2G22780.1, encoded by PMDH1 (AT2G22780.1); located in peroxisome; evidence: computational
   enzyme: malate dehydrogenase, encoded by mMDH2 (AT3G15020.1); located in mitochondrion; evidence: computational, experimental, PMID 20876337
   enzyme: malate dehydrogenase, encoded by pNAD-MDH (AT3G47520.1); located in chloroplast; evidence: computational, experimental, PMID 9774405
   enzyme: malate dehydrogenase, encoded by PMDH2 (AT5G09660.4); located in peroxisome; evidence: experimental, PMID 17376163, 9774405
   enzyme: malate dehydrogenase, gene not recorded; evidence: experimental, PMID 11773530. Note: When adding malate into purified wheat mitochondria, an efflux of oxaloacetate was observed indicating of malate oxidation by a mitochondrial MDH [PMID 11773530].
   enzyme: malate dehydrogenase (NAD), encoded by cMDH; Km oxaloacetate 421 µM, NADH 37 µM, NAD+ 363 µM, (S)-malate 3710 µM; evidence: experimental, PMID 9721676. Note: Little information on plant cytosolic MDH is known. cDNA of a cytosolic MDH was isolated from alfafa. The cDNA was expressed in E. coli and the recombinant protein purified and assayed [PMID 9721676]. The enzyme specificity constant (Kcat/Km) was calculated for the forward and reverse reactions and indicated a 5-fold higher specificity for malate synthesis. This is different from the wheat cytosolic MDH which was indicated to have a 28-fold higher specificity for malate synthesis [PMID 15388227].
   enzyme: AT3G47520.1, encoded by pNAD-MDH (AT3G47520.1); located in chloroplast; evidence: computational
   enzyme: AT5G09660.4, encoded by PMDH2 (AT5G09660.4); located in peroxisome; evidence: computational
   enzyme: AT3G53910.1, encoded by AT3G53910.1; evidence: computational
   enzyme: malate dehydrogenase, encoded by pNAD-MDH (AT3G47520.1); located in chloroplast; evidence: computational
   follows step 1

Genes (12): mdh6, PMDH2, c-NAD-MDH1, PMDH1, c-NAD-MDH3, MDH, mMDH1, cyMDH, c-NAD-MDH2, mMDH2, AT3G53910, cMDH
